A human signalling or metabolic network element (an asterisk marks a variant)

## Definition
(GSK3B+AXIN+APC) // CTNNB1* -> TCF/LEF => (BIRC5,MYC,CCND1)

## Steps
(1) (GSK3B+AXIN+APC) (GSK3B+(AXIN1, AXIN2)+APC) has lost its interaction with CTNNB1*.
(2) CTNNB1* activates TCF/LEF (TCF7, TCF7L1, TCF7L2, LEF1).
(3) TCF/LEF induces expression of (BIRC5,MYC,CCND1).

## Variants
- 1499v1 (CTNNB1*)  CTNNB1 mutation

## Genes
- GSK3B; glycogen synthase kinase 3 beta (GeneID 2932)
- AXIN1; axin 1 (GeneID 8312)
- AXIN2; axin 2 (GeneID 8313)
- APC; APC, WNT signaling pathway regulator (GeneID 324)
- CTNNB1; catenin beta 1 (GeneID 1499)
- TCF7; transcription factor 7 (GeneID 6932)
- TCF7L1; transcription factor 7 like 1 (GeneID 83439)
- TCF7L2; transcription factor 7 like 2 (GeneID 6934)
- LEF1; lymphoid enhancer binding factor 1 (GeneID 51176)
- BIRC5; baculoviral IAP repeat containing 5 (GeneID 332)
- MYC; MYC proto-oncogene, bHLH transcription factor (GeneID 4609)
- CCND1; cyclin D1 (GeneID 595)

Name of this network: Mutation-activated CTNNB1 to Wnt signaling pathway
KEGG network element N00058, Homo sapiens
Type: Variant

## Network maps
- Colorectal cancer (nt06260)
- Hepatocellular carcinoma (nt06263)
- Endometrial cancer (nt06271)
- WNT signaling (cancer) (nt06215)

## Pathways
- Colorectal cancer (hsa05210)
- Hepatocellular carcinoma (hsa05225)
- Endometrial cancer (hsa05213)

## Diseases
- Colorectal cancer (H00020)
- Hepatocellular carcinoma (H00048)
- Endometrial cancer (H00026)

## References
- Polakis P. Wnt signaling in cancer. Cold Spring Harb Perspect Biol 4:a008052 (2012) doi:10.1101/cshperspect.a008052
- Duchartre Y et al. The Wnt signaling pathway in cancer. Crit Rev Oncol Hematol 99:141-9 (2016) doi:10.1016/j.critrevonc.2015.12.005
- Takebe N et al. Targeting cancer stem cells by inhibiting Wnt, Notch, and Hedgehog pathways. Nat Rev Clin Oncol 8:97-106 (2011) doi:10.1038/nrclinonc.2010.196
- Takayama T et al. Colorectal cancer: genetics of development and metastasis. J Gastroenterol 41:185-92 (2006) doi:10.1007/s00535-006-1801-6
- Giles RH et al. Caught up in a Wnt storm: Wnt signaling in cancer. Biochim Biophys Acta 1653:1-24 (2003) doi:10.1016/S0304-419X(03)00005-2
- Behrens J. The role of the Wnt signalling pathway in colorectal tumorigenesis. Biochem Soc Trans 33:672-5 (2005) doi:10.1042/BST0330672
- Ryan AJ et al. Endometrial cancer. Cell Tissue Res 322:53-61 (2005) doi:10.1007/s00441-005-1109-5
- Villanueva A et al. Genomics and signaling pathways in hepatocellular carcinoma. Semin Liver Dis 27:55-76 (2007) doi:10.1055/s-2006-960171
